Curated chemical-gene interactions, Comparative Toxicogenomics Database
Organism: Danio rerio

The compound results in increased expression of mRNA:
- acadl, acap1, acer2, acot9.1, acsbg1, acss2, adgrg3, adnpb, adrm1, alms1, alox5ap, ampd3b, angptl5, ankrd9, antxr2a, aoc1, ap4m1, arap3, arhgap46b, arid3a, ark2cb, arl5c, arpp19a, atp2b3b, atp6ap1lb, atp6v1g1, atrx, babam1, bgnb, bmal1b, brap, brwd3, bsdc1, btg2, c1qtnf13, c3a.3, c3a.6, cacfd1, cacna1bb, calb2a, camta1a, cblb, cbln17, cbx8b, ccdc120b, ccdc186, ccn1, ccn2a, cdab, cebpd, cel.1, cel.2, cfb, chd4b, cldc1, cltca, cmklr1, cnot7, col11a1a, col18a1b, creb5a, cry3a, csk, csrnp1b, ctbs, ctrb.3, cttnbp2, cxxc1b, cyp2n13, dbf4, def6a, dennd4a, depdc1, dhrs3a, dlg1a, dnajb9a, dnajc11a, dnase1l1, dnmt3bb.1, dnmt3bb.2, dnmt3bb.3, dpm1, drd5a, dusp1, dusp2, dusp5, dusp8b, egr1, egr2a, egr3, egr4, eif4ba, eif4g3b, ela2, elovl7b, emc1, emd, ep300a, erap1b, erbb3b, esrrd, ets2, exd3, eya1, fabp6, fam169aa, fbxo44.8, fbxo45, fer, fgd6, fgf4, fibcd1b, flna, fmn2a, fn1a, fosab, fosb, frmd8, g6pd, gabarapa, gigyf1b, glg1b, gpbp1l1, gpr3, grap2a, grid1a, gstt1b, haus7, hcfc1a, hmbox1b, hmgcra, hmgn7, hprt1, hsd3b7, hspa4b, idh3b, ier2a, ier2b, ifi44a8, igf2bp2b, igsf21b, ikbke, ipo9, itln3, jdp2b, junba, junbb, kctd13, kdm2bb, kdm5ba (PMID 38342443)
- klhl24a, kmt5b, krt8, lama5, las1l, llgl2, lnx1, lpp, lrrc56, madd, magixa, man2a1, mansc1, map1b, masp2, mast2, mbd1b, mcama, midn, mipa, mmp9, mpeg1.2, ms4a17a.16, msna, mtcl2, myo15b, myo3b, naa50, nat9, ncam2b, ndrg3b, nfe2l1a, nfkbiaa, nherf1a, nme5, nmrk1, nocta, nono, noxo1a, npas4a, npnta, nr4a1, ntn5, ntng2b, nup62l, nupr1b, opn1lw2, pa2g4b, padi2, pank4, pappa2, pbx3b, pcdh1g1, pcdh1g29, pcdh1g30, pcdh2g8, pcdh9, pdha1b, pfkmb, phc2a, phf12b, phip, pik3r3b, pimr60, pisd, pkp3a, plekha1a, plekha7b, plekhn1, pnkd, pnp6, pogza, pomt1, popdc2, ppm1db, ppp1r3c2a, ppp2r2ab, prkg2, prpf4, prss12, prss59.1, rab11a, rabep1, rasgrf2a, rasgrf2b, rbm20, rgs13a, rgs5a, rgs9bp, rhobtb2b, rhocb, ripor1, rnd1b, rnd2, rnf224, rnps1, rpgrip1l, rps12, rskrb, rtn4rl1b, sec11a, sfxn2, sgf29, sgk1, sh2b1, sh3glb1a, shank1, shank2b, shisa4, si, sik1, slc16a9a, slc1a2a, slc27a6, slc2a1a, slc2a4rg, slc3a2a, slc6a5, smc3, snx15, snx29, socs3a, sox19a, spata20, spen, spns1, spsb4b, st3gal5, stk3, stx5a, suclg2, sulf2a, sulf2b, tasorb, tax1bp3, tbkbp1, tectb, tfe3b, tfr1b, tia1, tia1l, timp2a, tmco6, tmeff2a, tmem107, tmem120ab, tmem91, tnfaip8l2a, trap1, trim8b, trpm2 (PMID 38342443)
- trrap, tsc1a, uba2, uqcc5, vil1, vps13c, vps13d, vps51, vti1a, vwa11, wnk3, wnt2, wnt4b, zanl, zbtb22b, zc3h7bb, zeb2a, znf1156 (PMID 38342443)

The compound results in decreased expression of mRNA:
- actn2b, adh5, afap1l1a, ankrd13d, antxr2b, aplnrb, arf3b, atf1, atp6v1b2a, atrnl1a, barhl1b, bcl2l13, bcl6aa, bfsp1, bfsp2, birc2, birc6, ca16b, capn1b, ccpg1, cd59a, cdk8, celf5a, chd9, chst2b, cisd1, col27a1b, cyp17a1, cyp2x7, dgke, dlst, dlx6a, dmtn, drd4b, dtx3la, dvl1a, eif4ea, elmo3, epha2b, fam131c, tslig3a, fcho2, fgf19, foxred1, golim4a, grhpra, hbae1.1, higd2a, hk2, hmgn6, hmgxb3, htr2cl1, il10, il1rapl1a, iqcb1, kbtbd4, kiaa0930, kiaa1549la, krt4, ltbp1, magoh, mala.1, mblac2, mbtd1, mccc1, mfap4.1, mfhas1, mhc1uma, minpp1a, mipol1, myh6, myo7ab, nalf2, nansa, neurod6a, nfic, nfkb2, ngfb, nipal3, nosip, nrm, nrn1la, ntsr1, pcdh1g11, pcdh2g7, phkb, picalma, pierce2, pitpnbl, pla2r1, pld2, plekhg4, plin2, pllp, pnocb, polr3b, ppfibp1b, ppie, ppp1r9alb, prrc2c, rab22a, rabl2, rapsn, rars1, rasgrp3, rbp7a, retreg1, rgl3b, riox2, rnf141, rnf157, rpl21, sephs1, sfxn3, sh3kbp1, slc14a2, slc25a51b, slc25a55a, slc7a14b, slc8a1b, smc1a, smndc1, stom, tars1, tek, timp4.1, tlk2, tlx3b, tmcc1b, tmem178ba, tmem184ba, tmem82, tnfaip2b, tnksa, topaz1, tram1, tspan2a, ubxn6, ugt2a4, upb1, utp6, vapb, vps8, vsx1, wdr24, wdr44, wdr47a, yars1, zbtb5, zc3h18 (PMID 38342443)
- zfand4, zmpste24, zmym2, znf1069, znf839 (PMID 38342443)

The compound affects the expression of mRNA:
- acaca, adcy8, aqp9b, arhgef10lb, bmp2k, bora, c1ql4a, camk1da, ccnq, cdk5rap1, cfap126, cxcl18b, cxcl8b.1, cxcr4b, ela2l, exosc10, fam3a, fhl3a, flt1, gnl3l, gpr85, grin1b, hirip3, idh3g, il1b, mbtps1, mkxa, mpped2, myb, naa10, neurod4, olfml3b, optn, osbpl2b, pcdh1g18, pcdh1g26, pcdh1g31, pcdh1g28, pgd, polr2l, prmt5, ptges3a, rap1gapa, rarab, rpl10, sdcbp2, sema3e, senp1, sgo2, spred1, stat2, stx16, tgfb1a, timm17a, tmtc2a, tnfa, tns2a, uba6, znf385a (PMID 38342443)

The compound results in increased expression of protein:
- rela, stat3, tp53 (PMID 38342443)

The compound results in increased activity of protein:
- ache, cat (PMID 38342443)

Interactions in context:
- Minocycline inhibits the reaction [the compound results in increased activity of ACHE protein] (PMID 38342443)
- UGT1A1 protein results in increased glucuronidation of the compound (PMID 24728488)
- UGT1A7 protein results in increased glucuronidation of the compound (PMID 24728488)
- UGT1B1 protein results in increased glucuronidation of the compound (PMID 24728488)

Effects on cell and tissue processes:
- the compound affects developmental pigmentation, in Embryo, Nonmammalian, Tail (PMID 38342443)
- the compound results in decreased developmental process, in Embryo, Nonmammalian (PMID 38342443)
- the compound affects embryonic body morphogenesis, in Embryo, Nonmammalian (PMID 38342443)
- the compound results in increased lactate dehydrogenase activity, in Embryo, Nonmammalian (PMID 38342443)
- the compound results in decreased larval locomotory behavior, in Embryo, Nonmammalian (PMID 38342443)
- Minocycline inhibits the reaction [the compound results in decreased larval locomotory behavior], in Embryo, Nonmammalian (PMID 38342443)
- the compound affects lipid oxidation, in Embryo, Nonmammalian (PMID 38342443)
- [the compound affects lipid oxidation] which results in decreased abundance of Malondialdehyde, in Embryo, Nonmammalian (PMID 38342443)
- the compound affects macrophage migration, in Embryo, Nonmammalian (PMID 38342443)
- the compound results in decreased macrophage proliferation, in Embryo, Nonmammalian, Head (PMID 38342443)
- the compound affects neutrophil homeostasis, in Embryo, Nonmammalian, Hematopoietic System (PMID 38342443)
- the compound affects neutrophil migration, in Embryo, Nonmammalian (PMID 38342443)
- the compound affects regulation of heart rate, in Embryo, Nonmammalian (PMID 38342443)
- the compound affects skeletal system development, in Embryo, Nonmammalian (PMID 38342443)
- the compound results in increased superoxide dismutase activity, in Embryo, Nonmammalian (PMID 38342443)
- the compound affects vitellogenesis, in Embryo, Nonmammalian (PMID 38342443)

Compound: Bilirubin (MeSH D001663)
